The Heme Oxidase (HO) Family (TC 8.A.252)

Transporter Classification Database family. Class 8: Accessory Factors Involved in Transport; subclass 8.A: Auxiliary transport proteins. 2 transport systems.

8.A.252.1.1  Heme oxidase 1 of 288 aas and one C-terminal TMS. Dracorhodin perochlorate sensitizes colorectal cancer to ferroptosis by activating HMOX1 and inhibiting the SLC7A11/GPX4 axis (Niu et al. 2025).
  Example: HO1 of Homo sapiens
  Substrates: ferroheme b
  Protein: HMOX1 (P09601) - Heme oxygenase 1 - Homo sapiens (Human) - 1 TMS - Endoplasmic reticulum membrane / Single-pass type IV membrane protein / Cytoplasmic side

8.A.252.1.2  heme oxygenase (biliverdin-producing), HMOX1, of 296 aas with one C-terminal TMS.
  Example: HMOX1 of Zapornia atra (Henderson crake)
  Protein: NXT82515.1 - HMOX1 oxygenase, partial - Zapornia atra - 1 TMS